Organism: Drosophila melanogaster

Receptors in cell-cell communication lists:
1. [this ligand] (Connectin): listed by FlyPhoneDB2; other; high rank; annotation

Ligand: Con
Protein name: Connectin